# Aminopeptidase YpdF (ypdF, b2385, UniProt P76524)

Organism: Escherichia coli K-12 MG1655
EC: 3.4.11.-
General function: proteolysis
Specific function: Hydrolyzes the N-terminal methionine when the next amino acid is alanine, proline or serine. The substrate preference for methionyl aminopeptidase activity is Pro > Ala > Ser. Also able to hydrolyze the Xaa-Pro peptide bond when the first amino acid is alanine, asparagine or methionine.

## Gene Ontology
Function: aminopeptidase activity; metalloexopeptidase activity; proteolysis